METTL17 (Homo sapiens): relations recorded in Comparative Toxicogenomics Database

METTL17 is affected by 5-aza-2'-deoxycytidine [PMID 23300844]; acrolein [PMID 32699268]; aflatoxin B1 [PMID 27153756]; alpha-pinene [PMID 32699268]; bisphenol A [PMID 25047013, 25270620, 30816183, 32156529, 34947998]; cadmium atom [PMID 35301059]; cisplatin [PMID 23300844]; disodium selenite [PMID 18175754]; doxorubicin [PMID 29803840]; ozone [PMID 32699268]; paracetamol [PMID 25704631]; ribonucleotide; valproic acid [PMID 29154799]; volatile organic compound [PMID 32699268].